Thermozeaxanthin-15 (cpd14681) in ModelSEED biochemistry

formula C61H94O8, charge 0, mass 954.0; SMILES CC1=C(/C=C/C(C)=C/C=C/C(C)=C/C=C/C=C(C)/C=C/C=C(C)/C=C/C2=C(C)C[C@@H](OC3O[C@H](COC(=O)CCCCCCCCCCCC(C)C)[C@@H](O)[C@H](O)[C@H]3O)CC2(C)C)C(C)(C)C[C@H](O)C1; InChIKey GUHDWRQBJQZYHJ-MLJONORXSA-N

KEGG C15957; MetaCyc CPD-19672

Formed in:
- Thermocryptoxanthin-13 => Thermozeaxanthin-15 (rxn07420)
- Thermobiszeaxanthin-13-15 => Thermozeaxanthin-15 (rxn07426)
Consumed in:
- Thermozeaxanthin-15 => Zeaxanthin (rxn07423)